# APOBEC1
Organism: Homo sapiens
Identifier: P41238
Protein name: C->U-editing enzyme APOBEC-1

Regulation collected from pathway and interaction resources:
- APOBEC2 (C->U-editing enzyme APOBEC-2) inhibits APOBEC1 [HPRD, Wang; PMID 11698249]
- Binding partners, no direction known: A1CF [BioGRID, HPRD; PMID 10669759, 11134005, 12881431]; BAG4 [HPRD, Lit-BM-17; PMID 14559896]; CELF2 [HPRD, SPIKE; PMID 11577082, 16713569]

Intercellular roles and location: intracellular, transmembrane